Caption: The influence of band 3 on red blood cell metabolism in different conditions. The schematic, adapted from Issaian et al.5 shows different conditions and the influence of band 3 on red blood cell metabolism in three different scenarios. (A) In deoxygenation/low oxidant stress conditions, deoxyhemoglobin can bind to the N-terminus of band 3, while glycolytic enzymes become displaced from the same region and are then activated, resulting in increased fluxes through glycolysis and decreased fluxes through the pentose phosphate pathway. (B) In oxygenated or high oxidative stress conditions, glycolytic enzymes can bind to the N-terminus of band 3, resulting in their partial inhibition, decreasing the metabolic flux through glycolysis and increasing flux through the pentose phosphate pathway to generate the reducing equivalent NADPH necessary to counteract oxidant stress. (C) In the absence of the extreme N-terminus of band 3 during storage, under high oxidative stress conditions, glycolytic enzymes cannot bind band 3 N-termini, so glyceraldehyde 3-phosphate dehydrogenase flux continues, and the pentose phosphate pathway is suppressed, leading to enhanced oxidative stress. G6P: glucose-6-phosphate; PFK: phospho-fructokinase; FBP: fructose 1,6, biphosphatase; ALDO: aldolase; G3P: glucose-3-phosphate; GAPDH: glyceraldehyde 3-phosphate dehydrogenase; DPG: diphosphoglycerate; ATP: adenosine triphosphate; LAC: lactate; Hb: hemoglobin; PPP: pentose phosphate pathway: NADPH: nicotinamide adenine dinucleotide phosphate. Image adapted from Issaian et al.5
Paper: Band 3, an essential red blood cell hub of activity. Timothy J. Satchwell, et al. Haematologica. 2021 Nov 1;106(11):2792-2793. PMC8561271, F1
Pathway figure: Band 3, an essential red blood cell hub of activity
